Regulation of TLR9 by palmitoylation (Human)
Organism: Homo sapiens
Type: Gene Ontology causal activity model

Steps, upstream to downstream:
1. palmitoyltransferase activity, enabled by ZDHHC3 [direct assay: PMID 38169466]
   input: TLR9 [PMID 38169466]
   occurs in: Golgi apparatus [PMID 38169466]
   part of: positive regulation of toll-like receptor 9 signaling pathway [PMID 38169466]
   provides input for step 3 (UNC93B1 Toll-like receptor binding) [direct assay: PMID 14716310]

2. palmitoyl-(protein) hydrolase activity, enabled by PPT1 [direct assay: PMID 10658183]
   input: TLR9 [PMID 14716310]
   occurs in: lysosomal membrane [PMID 14716310]
   part of: negative regulation of toll-like receptor 9 signaling pathway [PMID 14716310]
   removes input for (-) step 3 (UNC93B1 Toll-like receptor binding) [direct assay: PMID 10658183]

3. Toll-like receptor binding, enabled by UNC93B1 [physical interaction: PMID 33432245]
   input: TLR9 [GO_REF:0000024]
   part of: toll-like receptor 9 signaling pathway [GO_REF:0000024]
   directly positively regulates (+) step 4 (TLR9 pattern recognition receptor activity)

4. pattern recognition receptor activity, enabled by TLR9 [direct assay: PMID 14716310]
   occurs in: early endosome membrane [PMID 14716310]
   part of: toll-like receptor 9 signaling pathway [PMID 23857366]

Gene products: PPT1, TLR9, UNC93B1, ZDHHC3